Possible Homo sapiens genes, matched automatically to the figure's text: CASP6, DUSP1, SIRT1, BAX
Possible Mus musculus genes, matched automatically to the figure's text: Casp6, Dusp1, Sirt1, ac, Bax

Caption: A) DJ-1’s mechanisms involved in p53 pathway regulation. A) Schematic representation of the proteins, their connections, and the outcomes. (1) The DJ-1 C-terminal generated by caspase-6 proteolysis is able to repress p53 activity in a PI3K/Akt-dependent manner []. (2) Studies indicate that a proper sumoylation of DJ-1 is required for the nuclear localization of the protein and subsequent suppression of the p53 apoptotic pathway []. (3) In the nucleus, DJ-1 can bind to p53 and inhibit its transcriptional activity [,]. Consequently, the expression of p53-related targets, such as (4) the Bcl-2 associated X (Bax) apoptotic protein [,] and (5) the Erk1/2 inhibitor Dual Specificity Protein Phosphatase 1 (DUSP1) [] are suppressed, resulting in the inhibition of apoptosis. (6) Moreover, the interaction between DJ-1 and Sirtuin 1 (SIRT1), enhances the deacetylase activity of SIRT1 towards p53 inactivation []. (7) Conversely, p53 has been shown to have a downregulatory effect on DJ-1 expression and mRNA levels, besides targeting the protein for an inhibitory phosphorylation reaction [,]. (8) Tumor suppressor p53 is also responsible for the increase of neurotoxic asparagine endopeptidase (AEP) activity. DJ-1 is able to suppress this p53-mediated activation of AEP by binding to its p53 binding site []. B) The influence of DJ-1 mutations and the importance of DJ-1 cysteine residues in the protein’s signaling regulation mechanisms.
Paper: Modulation of signaling pathways by DJ-1: An updated overview. Margarida Neves, et al. Redox Biol. 2022 May;51:102283. PMC8928136, F5
Pathway figure: Signaling pathways by DJ-1: An updated overview
